Reaction: 3-Hydroxy-2-methylpyridine-4,5-dicarboxylate <-> CO2 + 3-Hydroxy-2-methylpyridine-5-carboxylate (SABIO-RK)